Organism: Helicobacter bizzozeronii

Sub-pathway: CO(2) and NH(3) from urea (urease route)
Step 1 of 1: Urease subunit alpha, gene ureA, UniProt Q8GH98, EC 3.5.1.5
  urea + 2 H2O + H(+) = hydrogencarbonate + 2 NH4(+) [RHEA:20557]
  Location: Cytoplasm
  Evidence for the pathway: by sequence model

Pathway: urea degradation (nitrogen metabolism) in Helicobacter bizzozeronii.
